Protective Role of Erzhi Pills in H2O2-Induced Oxidative Stress, Inflammation, and Angiogenesis in ARPE-19 Cells
Protective Role of Erzhi Pills in H2O2-Induced Oxidative Stress, Inflammation, and Angiogenesis in ARPE-19 Cells. Yinyin Ding, et al. Biochem Genet. 2025 Aug 7;64(3). PMC13186814, F4

‘Single-substance drug-component-disease-target-pathway’ network of EZP

Possible Homo sapiens genes, matched automatically to the figure's text: ESR1, KDR, STAT3, MTOR, HIF1A
